Protein HokC (hokC, b4412, UniProt P0ACG4)

Organism: Escherichia coli K-12 MG1655
General function: plasma membrane
Specific function: When overexpressed, kills the cells from the inside by interfering with a vital function in the cell membrane.

Gene Ontology:
Function: integral component of membrane; periplasmic space; plasma membrane